Organism: Pseudomonas aeruginosa PAO1
Source: PAMDB

## Proteins
4-aminobutyrate aminotransferase (gabT, PA0266); Succinate-semialdehyde dehydrogenase [NADP+] (gabD, PA0265)

## Metabolites
H2O; succinate; H+; 2-oxoglutarate; 4-aminobutanoate; succinate+semialdehyde; L-glutamate

Pathway: 4-aminobutyrate degradation III (PWY-6536)